MNXR194784: molybdenum cofactor guanylyltransferase

Reaction: GTP + MobA-M2 = Enzyme-ligand complex
Not balanced or not checked.
Compounds:
- GTP (MNXM1103553; chebi:37565), C10H12N5O14P3, charge -4, SMILES NC1=NC2=C(N=CN2[C@@H]2O[C@H](COP(=O)([O-])OP(=O)([O-])OP(=O)([O-])[O-])[C@@H](O)[C@H]2O)C(=O)N1
- MobA-M2 (MNXM1137200; sabiorkM:31440)
- Enzyme-ligand complex (MNXM162296; sabiorkM:29030)
EC numbers: 2.7.7.77 (molybdenum cofactor guanylyltransferase)

The same reaction in each source database:
- SABIO-RK 15324: GTP + MobA-M2 = Enzyme-ligand complex
